Kinetic measurements of one enzymatic reaction
Streptococcus pyogenes: streptopain (EC 3.4.22.10), speB (P0C0J0). Source: Substrate specificity of the streptococcal cysteine protease (PMID 11553627).
  forward direction
  values for wildtype, pH 7.0: kcat/Km(2-Aminobenzoyl-ALKAG-3-nitrotyrosine) 3300 M^-1 s^-1

Reaction: 2-Aminobenzoyl-ALKAG-3-nitrotyrosine + H2O <-> 2-Aminobenzoyl-ALK + AG-3-nitrotyrosine (SABIO-RK)